MNXR122460: 4-nitrophenol 4-monooxygenase

Reaction: nitrite + NAD(P) + 1,4-benzoquinone + H2O = NAD(P)H + 4-nitrophenol + O2
Not balanced or not checked.
EC numbers: 1.14.13.167 (4-nitrophenol 4-monooxygenase)

The same reaction in each source database:
- MetaCyc RXN-8739: 4-nitrophenol + dioxygen + NAD(P)H + H+ => 1,4-benzoquinone + nitrite + H2O + NAD(P)+
- ModelSEED rxn25117 (4-nitrophenol 4-monooxygenase; RXN-8739.c): O2 + H+ + PNP + NADH-P-OR-NOP = H2O + Nitrite + Chinone + NAD-P-OR-NOP
